# BirA regulon

Organism: Chlorobium chlorochromatii CaD3
Source: RegPrecise 3
Regulator type: Transcription factor
Regulation mode: repressor
Size: 7 genes in 1 operons
Method: comparative genomics reconstruction; positions are relative to the first gene's start codon

Regulated operons:
Operon birA-bioB-bioF-bioG-bioC-bioD-bioA
  Site: TTATCAAC-(16)-GTTAATAA at -45 (score 7.8)
  birA (Cag_0077): Biotin-protein ligase (EC 6.3.4.15) / Biotin operon repressor
  bioB (Cag_0078): Biotin synthase (EC 2.8.1.6)
  bioF (Cag_0079): 8-amino-7-oxononanoate synthase (EC 2.3.1.47)
  bioG (Cag_0080): Biotin synthesis protein bioG
  bioC (Cag_0081): Biotin synthesis protein bioC
  bioD (Cag_0082): Dethiobiotin synthetase (EC 6.3.3.3)
  bioA (Cag_0083): Adenosylmethionine-8-amino-7-oxononanoate aminotransferase (EC 2.6.1.62)

Biological process: Biotin biosynthesis
Effector: Biotin
Regulator family: BirA
Regulator locus tag: Cag_0077
Regulog: BirA - Chlorobiales
